2-[(2'-methylsulfanyl)pentyl]maleate (cpd32007) in ModelSEED biochemistry

formula C10H14O4S, charge -2, mass 230.278; SMILES CSCCCCC/C(=C/C(=O)[O-])C(=O)[O-]; InChIKey FHIODBUYVWQUDO-FPLPWBNLSA-L

Synonyms: 2-[(2'-methylthio)pentyl]maleate

MetaCyc CPD-19479

Formed in:
- 2-(5'-Methylthio)pentylmalate <=> H2O + 2-[(2'-methylsulfanyl)pentyl]maleate (rxn42706)
Consumed in:
- H2O + 2-[(2'-methylsulfanyl)pentyl]maleate <=> 3-(5'-Methylthio)pentylmalate (rxn40894)